# E3 ubiquitin-protein ligase BRE1A (gene RNF20, UniProt A2VDP1, BMDBP01071)

Organism: Bos taurus
Type: enzyme
EC: 2.3.2.27
General function: Replication, recombination and repair
Specific function: Component of the RNF20/40 E3 ubiquitin-protein ligase complex that mediates monoubiquitination of 'Lys-120' of histone H2B (H2BK120ub1). H2BK120ub1 gives a specific tag for epigenetic transcriptional activation and is also prerequisite for histone H3 'Lys-4' and 'Lys-79' methylation (H3K4me and H3K79me, respectively). It thereby plays a central role in histone code and gene regulation. The RNF20/40 complex forms a H2B ubiquitin ligase complex in cooperation with the E2 enzyme UBE2A or UBE2B; reports about the cooperation with UBE2E1/UBCH are contradictory. Required for transcriptional activation of Hox genes. Recruited to the MDM2 promoter, probably by being recruited by p53/TP53, and thereby acts as a transcriptional coactivator. Mediates the polyubiquitination of PA2G4 leading to its proteasome-mediated degradation.

## Pathways
Protein modification; Protein ubiquitination

## Associated metabolites
Zinc